MNXR171509: reaction in the MetaNetX namespace

Reaction: 2',3'-cGAMP [side 1] + 5-amino-1-(5-phospho-beta-D-ribosyl)imidazole-4-carboxamide [side 2] = 2',3'-cGAMP [side 2] + 5-amino-1-(5-phospho-beta-D-ribosyl)imidazole-4-carboxamide [side 1]
Mass and charge balanced. Transport between compartments.
Compounds:
- 2',3'-cGAMP (MNXM1100360; chebi:143093), C20H22N10O13P2, charge -2, SMILES NC1=NC2=C(N=CN2[C@@H]2O[C@@H]3COP(=O)([O-])O[C@H]4[C@@H](O)[C@H](N5C=NC6=C(N)N=CN=C65)O[C@@H]4COP(=O)([O-])O[C@@H]2[C@@H]3O)C(=O)N1
- 5-amino-1-(5-phospho-beta-D-ribosyl)imidazole-4-carboxamide (MNXM1103365; chebi:58475), C9H13N4O8P, charge -2, SMILES NC(=O)C1=C(N)N([C@@H]2O[C@H](COP(=O)([O-])[O-])[C@@H](O)[C@H]2O)C=N1

The same reaction in each source database:
- Rhea 60464: 2',3'-cGAMP(out) + 5-amino-1-(5-phospho-beta-D-ribosyl)imidazole-4-carboxamide(in) = 2',3'-cGAMP(in) + 5-amino-1-(5-phospho-beta-D-ribosyl)imidazole-4-carboxamide(out)
